The Archaeocin/Halocin C8 (HalC8) Family (TC 9.A.45)

Transporter Classification Database family. Class 9: Incompletely Characterized Transport Systems; subclass 9.A: Recognized transporters of unknown biochemical mechanism.

Archaeocins are ribosomally-synthesized antimicrobial peptides or proteins produced by Archaea. Halocins and sulfolobicins are produced by archaea belonging to the order Halobacteriales (Euryarchaeota) and Sulfolobales (Crenarchaeota), respectively. These weapons contribute towards helping the producer to prosper in spite of the microbial warfare. HalC8, when applied to a target cell, causes cell swelling followed by lysis (Besse et al. 2015).